Automatic matches of the figure's words to Homo sapiens gene names (unchecked): METTL3, EGFR, HGF, PTEN, PDK1, TSC2, TSC1, SEC62, EIF4E, TRPM2, CDCP1

Caption: Mechanisms of M6A Regulators and miRNA in Gastric Cancer. Overexpression of METTL3 promotes m6A modification and maturation of the miR-17–92 cluster, activating the AKT/mTOR signaling pathway and suppressing PTEN, thereby enhancing cell proliferation and migration in gastric cancer. miR-4429 targets METTL3, inhibiting its function and consequently reducing the m6A-induced stabilization of Sect. 62, which helps halt GC progression. METTL3 regulates the miR-1184/TRPM2 axis through m6A modification, influencing calcium signaling pathways and contributing to GC progression. miR-338-5p targets METTL3, affecting its m6A methyltransferase activity and enhancing the translation of CDCP1, a protein essential for promoting GC cell proliferation and invasion
Paper: The crosstalk of m6A modification and non-coding RNAs in gastric cancer: biomarkers and therapeutic potentials. Penghui Li, et al. Cancer Cell Int. 2026;26(NA). PMC12836935, F2
Pathway figure: M6A Regulators and miRNA in Gastric Cancer
